ubiquinone-8 biosynthesis (eukaryotic)

Organism: Mus musculus
Source: MouseCyc (gene list; steps from MetaCyc)

Reaction steps:
1. chorismate => 4-hydroxybenzoate + pyruvate (EC 4.1.3.40; CHORPYRLY-RXN)
2. all-trans-octaprenyl diphosphate + 4-hydroxybenzoate => 4-hydroxy-3-octaprenylbenzoate + diphosphate (EC 2.5.1.39; 4OHBENZOATE-OCTAPRENYLTRANSFER-RXN)
3. 4-hydroxy-3-octaprenylbenzoate + dioxygen + NADPH + H+ => 3,4-dihydroxy-5-all-trans-octaprenylbenzoate + H2O + NADP+ (EC 1.14.13; RXN-9277)
4. S-adenosyl-L-methionine + 3,4-dihydroxy-5-all-trans-octaprenylbenzoate => H+ + 3-methoxy-4-hydroxy-5-all-trans-octaprenylbenzoate + S-adenosyl-L-homocysteine (EC 2.1.1.114; RXN-9280)
5. H+ + 3-methoxy-4-hydroxy-5-all-trans-octaprenylbenzoate => 2-methoxy-6-(all-trans-octaprenyl)phenol + CO2 (EC 4.1.1; RXN-9283)
6. 2-methoxy-6-(all-trans-octaprenyl)phenol + dioxygen + NADPH + H+ => 2-methoxy-6-all trans-octaprenyl-1,4-benzoquinol + H2O + NADP+ (EC 1.14.13; 2-OCTAPRENYL-6-METHOXYPHENOL-HYDROX-RXN)
7. S-adenosyl-L-methionine + 2-methoxy-6-all trans-octaprenyl-1,4-benzoquinol => H+ + S-adenosyl-L-homocysteine + 6-methoxy-3-methyl-2-all-trans-octaprenyl-1,4-benzoquinol (EC 2.1.1.201; 2-OCTAPRENYL-METHOXY-BENZOQ-METH-RXN)
8. 6-methoxy-3-methyl-2-all-trans-octaprenyl-1,4-benzoquinol + dioxygen + a reduced two electron carrier => 3-demethylubiquinol-8 + H2O + an oxidized electron carrier (EC 1.14.99.60; OCTAPRENYL-METHYL-METHOXY-BENZOQ-OH-RXN)
9. S-adenosyl-L-methionine + 3-demethylubiquinol-8 => H+ + ubiquinol-8 + S-adenosyl-L-homocysteine (EC 2.1.1.64; DHHB-METHYLTRANSFER-RXN)

Genes (1): Ubiad1

Identifier: PWY-5870
Synonyms: ubiquinone-8 biosynthesis (eukaryotic); ubiquinol-8 biosynthesis (eukaryotic)
Pathway class: Ubiquinol Biosynthesis
Linked pathways: all-trans-octaprenyl diphosphate -> octaprenyl diphosphate biosynthesis; chorismate -> chorismate biosynthesis I
Expected taxonomic range: Pseudomonadota; Ascomycota
